Pathway figure: Diagram of the signaling mechanism involved in the myocardial protection mediated by carvacrol
Paper: Carvacrol Attenuates Diabetic Cardiomyopathy by Modulating the PI3K/AKT/GLUT4 Pathway in Diabetic Mice. Ning Hou, et al. Front Pharmacol. 2019;10:998. PMC6751321, F9
Possible Homo sapiens genes, matched automatically to the figure's text: TRPA1, TRPV3, PTEN, PDK1
